172 reactions in ModelSEED biochemistry, ordered through shared intermediates.

1. H2O + 2 ATP + CO2 + NH3 <=> 2 ADP + Phosphate + 3 H+ + Carbamoylphosphate
  Carbon-dioxide:ammonia ligase (ADP-forming,carbamate-phosphorylating), rxn00113; EC 6.3.4.16, 6.3.4.16-
2. Ornithine + Carbamoylphosphate <=> Phosphate + H+ + Citrulline
  Carbamoyl-phosphate:L-ornithine carbamoyltransferase, rxn01019; EC 2.1.3.3; dG'0 -7.1 +/- 0.0 kcal/mol (openTECR)
3. ATP + L-Aspartate + Citrulline <=> PPi + AMP + H+ + L-Argininosuccinate
  L-Citrulline:L-aspartate ligase (AMP-forming), rxn01434; EC 6.3.4.5; dG'0 -1.4 +/- 1.8 kcal/mol (openTECR)
4. L-Argininosuccinate <=> L-Arginine + Fumarate
  2-(Nomega-L-arginino)succinate arginine-lyase (fumarate-forming), rxn00802; EC 4.3.2.1; dG'0 2.8 +/- 0.0 kcal/mol (openTECR)
5. H2O + L-Arginine => Ornithine + Urea
  L-Arginine amidinohydrolase, rxn00394; EC 3.5.3.1
6. Ornithine => NH3 + L-Proline
  L-ornithine ammonia-lyase (cyclizing; L-proline-forming), rxn00471; EC 4.3.1.12
7. H2O + S-Adenosyl-homocysteine <=> Adenine + S-Ribosylhomocysteine
  S-Adenosyl-L-homocysteine homocysteinylribohydrolase, rxn00143; EC 3.2.2.9; dG'0 -0.1 +/- 0.7 kcal/mol (eQuilibrator)
8. S-Ribosylhomocysteine => Homocysteine + N-(3-Oxododecanoyl)homoserine lactone
  S-(5-deoxy-D-ribos-5-yl)-L-homocysteine homocysteine-lyase [(4S)-4,5-dihydroxypentan-2,3-dione-forming], rxn14169; EC 4.4.1.21; dG'0 -3.5 +/- 0.7 kcal/mol (eQuilibrator)
9. Homocysteine + 5-Methyltetrahydrofolate => L-Methionine + Tetrahydrofolate
  5-Methyltetrahydrofolate:L-homocysteine S-methyltransferase, rxn00693; EC 2.1.1.13
10. H2O + ATP + L-Methionine => Phosphate + PPi + S-Adenosyl-L-methionine
  ATP:L-methionine S-adenosyltransferase, rxn00126; EC 2.5.1.6
11. CoA + H+ + Homocitrate <=> H2O + Acetyl-CoA + 2-Oxoglutarate
  acetyl-CoA:2-oxoglutarate C-acetyltransferase (thioester-hydrolysing, carboxymethyl forming), rxn00202; EC 2.3.3.14, 4.1.3.21; dG'0 8.3 +/- 0.7 kcal/mol (eQuilibrator)
12. 2-Oxoglutarate + L-Alanine <=> Pyruvate + L-Glutamate
  L-Alanine:2-oxoglutarate aminotransferase, rxn00191; EC 2.6.1.2; dG'0 0.2 +/- 0.2 kcal/mol (openTECR)
13. NADP + 2 L-Glutamate <=> NADPH + 2-Oxoglutarate + L-Glutamine + H+
  L-Glutamate:NADP+ oxidoreductase (transaminating), rxn00085; EC 1.4.1.13; dG'0 11.6 +/- 1.6 kcal/mol (dGPredictor)
14. 2-Oxoglutarate + L-Aspartate <=> L-Glutamate + Oxaloacetate
  L-Aspartate:2-oxoglutarate aminotransferase, rxn00260; EC 2.6.1.1; dG'0 1.1 +/- 0.1 kcal/mol (openTECR)
15. ATP + L-Glutamate <=> ADP + L-Glutamyl 5-phosphate
  ATP:L-glutamate 5-phosphotransferase, rxn00179; EC 2.7.2.11; dG'0 8.0 +/- 0.6 kcal/mol (eQuilibrator)
16. NADP + Phosphate + L-Glutamate5-semialdehyde <=> NADPH + H+ + L-Glutamyl 5-phosphate
  L-glutamate-5-semialdehyde:NADP+ 5-oxidoreductase (phosphorylating), rxn02373; EC 1.2.1.41; dG'0 3.4 +/- 0.4 kcal/mol (eQuilibrator)
17. CoA + H+ + Citrate <=> H2O + Acetyl-CoA + Oxaloacetate
  acetyl-CoA:oxaloacetate C-acetyltransferase (thioester-hydrolysing), rxn00256; EC 2.3.3.1, 2.3.3.16, 2.3.3.3, 4.1.3.7; dG'0 8.6 +/- 0.5 kcal/mol (openTECR)
18. Acetyl-CoA + L-Glutamate <=> CoA + H+ + N-Acetyl-L-glutamate
  acetyl-CoA:L-glutamate N-acetyltransferase, rxn00192; EC 2.3.1.1; dG'0 -7.5 +/- 1.7 kcal/mol (dGPredictor)
19. ATP + N-Acetyl-L-glutamate <=> ADP + n-acetylglutamyl-phosphate
  ATP:N-acetyl-L-glutamate 5-phosphotransferase, rxn01917; EC 2.7.2.8; dG'0 7.6 +/- 0.8 kcal/mol (eQuilibrator)
20. NADP + Phosphate + 2-Acetamido-5-oxopentanoate <=> NADPH + H+ + n-acetylglutamyl-phosphate
  N-acetyl-L-glutamate-5-semialdehyde:NADP+ 5-oxidoreductase (phosphrylating), rxn02465; EC 1.2.1.38; dG'0 2.7 +/- 0.4 kcal/mol (eQuilibrator)
21. H2O + phosphoserine => Phosphate + L-Serine
  O-phospho-L-serine phosphohydrolase, rxn00420; EC 3.1.3.3; dG'0 -2.5 +/- 0.5 kcal/mol (openTECR)
22. L-Serine => NH3 + Pyruvate
  L-serine ammonia-lyase, rxn00165; EC 4.2.1.13, 4.3.1.17, 4.3.1.19; dG'0 -7.5 +/- 0.9 kcal/mol (Group contribution)
23. ATP + Pyruvate <=> ADP + Phosphoenolpyruvate + H+
  ATP:pyruvate 2-O-phosphotransferase, rxn00148; EC 2.7.1.40; dG'0 4.7 +/- 1.1 kcal/mol (openTECR)
24. H2O + Phosphoenolpyruvate + D-Erythrose4-phosphate => Phosphate + DAHP
  Phosphoenolpyruvate:D-erythrose-4-phosphate C-(1-carboxyvinyl)transferase (phosphate hydrolysing, 2-carboxy-2-oxoethyl-forming), rxn01332; EC 2.5.1.54, 4.1.2.15; dG'0 -17.0 +/- 0.6 kcal/mol (eQuilibrator)
25. DAHP => Phosphate + 5-Dehydroquinate
  2-Dehydro-3-deoxy-D-arabino-heptonate 7-phosphate phosphate-lyase (cyclyzing), rxn02212; EC 4.2.3.4
26. 5-Dehydroquinate <=> H2O + 3-Dehydroshikimate
  3-Dehydroquinate hydro-lyase, rxn02213; EC 4.2.1.10; dG'0 -1.3 +/- 0.5 kcal/mol (openTECR)
27. NADP + Shikimate <=> NADPH + H+ + 3-Dehydroshikimate
  Shikimate:NADP+ 3-oxidoreductase, rxn01740; EC 1.1.1.25, 1.1.1.282; dG'0 1.4 +/- 0.5 kcal/mol (openTECR)
28. 2-Phospho-D-glycerate <=> H2O + Phosphoenolpyruvate
  2-phospho-D-glycerate hydro-lyase (phosphoenolpyruvate-forming), rxn00459; EC 4.2.1.11; dG'0 -0.8 +/- 0.3 kcal/mol (openTECR)
29. Phosphoenolpyruvate + 3-phosphoshikimate <=> Phosphate + 5-O--1-Carboxyvinyl-3-phosphoshikimate
  Phosphoenolpyruvate:3-phosphoshikimate 5-O-(1-carboxyvinyl)-transferase, rxn02476; EC 2.5.1.19; dG'0 -3.2 +/- 0.6 kcal/mol (eQuilibrator)
30. 5-O--1-Carboxyvinyl-3-phosphoshikimate => Phosphate + Chorismate
  5-O-(1-Carboxyvinyl)-3-phosphoshikimate phosphate-lyase (chorismate-forming), rxn01255; EC 4.2.3.5
31. NH3 + Chorismate => H2O + Pyruvate + H+ + Anthranilate
  chorismate pyruvate-lyase (amino-accepting; anthranilate-forming), rxn00726; EC 4.1.3.27
32. ATP + Pyruvate + H2CO3 <=> ADP + Phosphate + Oxaloacetate + H+
  Pyruvate:carbon-dioxide ligase (ADP-forming), rxn00250; EC 6.4.1.1; dG'0 -0.8 +/- 0.7 kcal/mol (openTECR)
33. Oxaloacetate + Pretyrosine <=> L-Aspartate + Prephenate
  L-arogenate:2-oxoglutarate aminotransferase, rxn01270; EC 2.6.1.57, 2.6.1.78; dG'0 0.4 +/- 0.5 kcal/mol (eQuilibrator)
34. L-Aspartate + H+ => CO2 + L-Alanine
  L-aspartate 4-carboxy-lyase (L-alanine-forming), rxn00279; EC 4.1.1.12; dG'0 -4.9 +/- 0.9 kcal/mol (Group contribution)
35. H2O + N-Acetylornithine <=> Acetate + Ornithine
  N2-Acetyl-L-ornithine amidohydrolase, rxn00469; EC 3.5.1.14, 3.5.1.16
36. H2O + N-acetyl-LL-2,6-diaminopimelate <=> Acetate + LL-2,6-Diaminopimelate
  N6-Acetyl-LL-2,6-diaminoheptanedioate amidohydrolase, rxn01972; EC 3.5.1.47; dG'0 -2.6 +/- 0.7 kcal/mol (eQuilibrator)
37. LL-2,6-Diaminopimelate <=> meso-2,6-Diaminopimelate
  LL-2,6-Diaminoheptanedioate 2-epimerase, rxn01974; EC 5.1.1.7; dG'0 -0.4 +/- 0.0 kcal/mol (openTECR)
38. H+ + meso-2,6-Diaminopimelate => CO2 + L-Lysine
  meso-2,6-diaminoheptanedioate carboxy-lyase (L-lysine-forming), rxn00313; EC 4.1.1.20
39. H2O + NAD + Saccharopine <=> NADH + 2-Oxoglutarate + L-Lysine + H+
  N6-(L-1,3-Dicarboxypropyl)-L-lysine:NAD+ oxidoreductase (L-lysine-forming), rxn00510; EC 1.5.1.7; dG'0 8.7 +/- 0.0 kcal/mol (openTECR)
40. 2-Oxoglutarate + L-Phenylalanine <=> L-Glutamate + Phenylpyruvate
  L-Phenylalanine:2-oxoglutarate aminotransferase, rxn00493; EC 2.6.1.1, 2.6.1.5, 2.6.1.57, 2.6.1.58, 2.6.1.9; dG'0 -0.0 +/- 0.0 kcal/mol (openTECR)
41. ATP + NH3 + L-Glutamate <=> ADP + Phosphate + L-Glutamine + H+
  L-Glutamate:ammonia ligase (ADP-forming), rxn00187; EC 6.3.1.2; dG'0 -4.1 +/- 0.6 kcal/mol (openTECR)
42. L-Glutamine + Chorismate => Pyruvate + L-Glutamate + H+ + Anthranilate
  Chorismate pyruvate-lyase (amino-accepting), rxn00727; EC 4.1.3.27
43. Anthranilate + PRPP => PPi + N-5-phosphoribosyl-anthranilate
  N-(5-Phospho-D-ribosyl)anthranilate:pyrophosphate phosphoribosyl-transferase, rxn00791; EC 2.4.2.18
44. N-5-phosphoribosyl-anthranilate <=> 1-(2-carboxyphenylamino)-1-deoxyribulose 5-phosphate
  N-(5-Phospho-beta-D-ribosyl)anthranilate ketol-isomerase, rxn02508; EC 5.3.1.24; dG'0 -1.6 +/- 0.3 kcal/mol (eQuilibrator)
45. H+ + 1-(2-carboxyphenylamino)-1-deoxyribulose 5-phosphate => H2O + CO2 + Indoleglycerol phosphate
  1-(2-Carboxyphenylamino)-1-deoxy-D-ribulose-5-phosphate carboxy-lyase(cyclizing), rxn02507; EC 4.1.1.48
46. L-Serine + Indoleglycerol phosphate <=> H2O + L-Tryptophan + Glyceraldehyde3-phosphate
  L-serine hydro-lyase [adding 1-C-(indol-3-yl)glycerol 3-phosphate; L-tryptophan and glyceraldehyde-3-phosphate-forming], rxn01964; EC 4.2.1.20
47. Glyceraldehyde3-phosphate <=> Glycerone-phosphate
  D-glyceraldehyde-3-phosphate aldose-ketose-isomerase, rxn00747; EC 5.3.1.1; dG'0 -1.9 +/- 0.1 kcal/mol (openTECR)
48. beta-D-Fructose 1,6-bisphosphate <=> Glycerone-phosphate + Glyceraldehyde3-phosphate
  beta-D-fructose-1,6-bisphosphate D-glyceraldehyde-3-phosphate-lyase (glycerone-phosphate-forming), rxn15116; EC 4.1.2.13; dG'0 5.6 +/- 0.5 kcal/mol (openTECR)
49. NAD + Phosphate + Glyceraldehyde3-phosphate <=> NADH + H+ + 1,3-Bisphospho-D-glycerate
  D-glyceraldehyde-3-phosphate:NAD+ oxidoreductase (phosphorylating), rxn00781; EC 1.2.1.12, 1.2.1.59; dG'0 0.5 +/- 0.6 kcal/mol (openTECR)
50. NADP + Phosphate + Glyceraldehyde3-phosphate <=> NADPH + H+ + 1,3-Bisphospho-D-glycerate
  D-glyceraldehyde-3-phosphate:NADP+ oxidoreductase (phosphorylating), rxn00782; EC 1.2.1.13, 1.2.1.59; dG'0 0.3 +/- 1.5 kcal/mol (dGPredictor)
51. ATP + 3-Phosphoglycerate <=> ADP + 1,3-Bisphospho-D-glycerate
  ATP:3-phospho-D-glycerate 1-phosphotransferase, rxn01100; EC 2.7.2.3; dG'0 4.9 +/- 0.3 kcal/mol (openTECR)
52. NAD + Pretyrosine => NADH + CO2 + L-Tyrosine
  L-arogenate:NAD+ oxidoreductase, rxn00525; EC 1.3.1.43, 1.3.1.79
53. 2-Oxoglutarate + L-Tyrosine <=> L-Glutamate + p-hydroxyphenylpyruvate
  L-tyrosine:2-oxoglutarate aminotransferase, rxn00527; EC 2.6.1.1, 2.6.1.5, 2.6.1.57, 2.6.1.9; dG'0 0.1 +/- 0.0 kcal/mol (openTECR)
54. L-Glutamate + N-Acetylornithine <=> Ornithine + N-Acetyl-L-glutamate
  N2-Acetyl-L-ornithine:L-glutamate N-acetyltransferase, rxn01636; EC 2.3.1.35; dG'0 0.5 +/- 0.0 kcal/mol (openTECR)
55. NADP + Pretyrosine => NADPH + CO2 + L-Tyrosine
  L-arogenate:NADP+ oxidoreductase, rxn00526; EC 1.3.1.78, 1.3.1.79
56. H2O + Glycine + 5-10-Methylenetetrahydrofolate <=> L-Serine + Tetrahydrofolate
  5,10-Methylenetetrahydrofolate:glycine hydroxymethyltransferase, rxn00692; EC 2.1.2.1; dG'0 1.5 +/- 0.2 kcal/mol (openTECR)
57. Acetyl-CoA + L-Serine <=> CoA + O-Acetyl-L-serine
  acetyl-CoA:L-serine O-acetyltransferase, rxn00423; EC 2.3.1.30; dG'0 -1.6 +/- 0.0 kcal/mol (openTECR)
58. H2S + O-Acetyl-L-serine => Acetate + L-Cysteine
  O3-acetyl-L-serine:hydrogen-sulfide 2-amino-2-carboxyethyltransferase, rxn00649; EC 2.5.1.47, 2.5.1.65
59. L-Cysteine + O-Succinyl-L-homoserine => Succinate + H+ + L-Cystathionine
  O-Succinyl-L-homoserine succinate-lyase (adding cysteine), rxn15395; EC 2.5.1.48, 4.2.99.9
60. H2O + L-Cystathionine <=> NH3 + Pyruvate + Homocysteine
  L-cystathionine L-homocysteine-lyase (deaminating; pyruvate-forming), rxn15166; EC 4.4.1.8; dG'0 -0.5 +/- 0.7 kcal/mol (eQuilibrator)
61. Homocysteine + 5-Methyltetrahydropteroyltri-L-glutamate => L-Methionine + Tetrahydropteroyltri-L-glutamate
  5-Methyltetrahydropteroyltri-L-glutamate:L-homocysteine S-methyltransferase, rxn03052; EC 2.1.1.14
62. H2O + Cystathionine <=> NH3 + L-Cysteine + 2-Oxobutyrate
  L-cystathionine cysteine-lyase (deaminating; 2-oxobutanoate-forming), rxn00742; EC 4.4.1.1
63. NADH + CO2 + 2-Oxobutyrate <=> NAD + D-erythro-3-Methylmalate
  (2R,3S)-3-methylmalate:NAD+ oxidoreductase, rxn00735; EC 1.1.1.85
64. H2O + Citraconate <=> D-erythro-3-Methylmalate
  R03898, rxn02751; dG'0 -0.2 +/- 0.7 kcal/mol (eQuilibrator)
65. CoA + H+ + 2-Isopropylmalate <=> H2O + Acetyl-CoA + 3-Methyl-2-oxobutanoate
  acetyl-CoA:3-methyl-2-oxobutanoate C-acetyltransferase (thioester-hydrolysing, carboxymethyl-forming), rxn00902; EC 2.3.3.13, 4.1.3.12; dG'0 8.1 +/- 0.4 kcal/mol (eQuilibrator)
66. H2O + Acetyl-CoA + tetrahydrodipicolinate <=> CoA + L-2-Acetamido-6-oxopimelate
  Acetyl-CoA:L-2,3,4,5-tetrahydrodipicolinate N2-acetyltransferase, rxn03030; EC 2.3.1.89
67. 2-Oxoglutarate + N-acetyl-LL-2,6-diaminopimelate <=> L-Glutamate + L-2-Acetamido-6-oxopimelate
  R04467, rxn03086; EC 2.6.1.-; dG'0 -2.0 +/- 0.5 kcal/mol (eQuilibrator)
68. L-Glutamate + L-Aspartate4-semialdehyde <=> 2-Oxoglutarate + L-2,4-Diaminobutyrate
  L-2,4-diaminobutyrate:2-oxoglutarate 4-aminotransferase, rxn04786; EC 2.6.1.-, 2.6.1.76
69. 2-Oxoglutarate + L-Leucine <=> L-Glutamate + 4MOP
  L-Leucine:2-oxoglutarate aminotransferase, rxn00806; EC 2.6.1.42, 2.6.1.6, 2.6.1.67; dG'0 -0.4 +/- 0.1 kcal/mol (openTECR)
70. L-Glutamate + LysW-gamma-L-alpha-aminoadipate 6-semialdehyde <=> 2-Oxoglutarate + LysW-gamma-L-lysine
  LysW-gamma-L-lysine:2-oxoglutarate 6-aminotransferase, rxn16620; EC 2.6.1.-, 2.6.1.ah
71. 2-Oxoglutarate + L-Valine <=> L-Glutamate + 3-Methyl-2-oxobutanoate
  L-Valine:2-oxoglutarate aminotransferase, rxn00903; EC 2.6.1.42, 2.6.1.6
72. H2O + NADP + Saccharopine <=> NADPH + L-Glutamate + H+ + Allysine
  N6-(L-1,3-Dicarboxypropyl)-L-lysine:NADP+ oxidoreductase, rxn01663; EC 1.5.1.10
73. H2O + NAD + Allysine => NADH + 2 H+ + L-2-Aminoadipate
  L-2-Aminoadipate-6-semialdehyde:NAD+ 6-oxidoreductase, rxn02226; EC 1.2.1.31
74. 2-Oxoglutarate + L-2-Aminoadipate <=> L-Glutamate + 2-Oxoadipate
  L-2-aminoadipate:2-oxoglutarate aminotransferase, rxn01423; EC 2.6.1.39; dG'0 -0.2 +/- 0.0 kcal/mol (openTECR)
75. NAD + Homoisocitrate <=> NADH + CO2 + 2-Oxoadipate
  (1R,2S)-1-hydroxybutane-1,2,4-tricarboxylate:NAD+ oxidoreductase (decarboxylating), rxn01419; EC 1.1.1.286, 1.1.1.87
76. Citrate <=> Isocitrate
  citrate hydroxymutase, rxn00973; EC 4.2.1.3; dG'0 1.8 +/- 0.4 kcal/mol (openTECR)
77. NADP + Isocitrate <=> NADPH + CO2 + 2-Oxoglutarate
  Isocitrate:NADP+ oxidoreductase (decarboxylating), rxn00198; EC 1.1.1.42
78. 2-Oxoglutarate + L-Isoleucine <=> L-Glutamate + 3MOP
  L-Isoleucine:2-oxoglutarate aminotransferase, rxn01575; EC 2.6.1.42
79. 2-Oxoglutarate + N-Acetylornithine <=> L-Glutamate + 2-Acetamido-5-oxopentanoate
  N2-Acetyl-L-ornithine:2-oxoglutarate aminotransferase, rxn01637; EC 2.6.1.11
80. 2-Oxoglutarate + L-histidinol-phosphate <=> L-Glutamate + imidazole acetol-phosphate
  5-Amino-2-oxopentanoate:2-oxoglutarate aminotransferase, rxn02320; EC 2.6.1.9; dG'0 -2.0 +/- 0.0 kcal/mol (openTECR)
81. 2-Oxoglutarate + phosphoserine <=> L-Glutamate + 3-Phosphonooxypyruvate
  3-Phosphoserine:2-oxoglutarate aminotransferase, rxn02914; EC 2.6.1.52; dG'0 2.8 +/- 0.5 kcal/mol (openTECR)
82. NAD + 3-Phosphoglycerate <=> NADH + H+ + 3-Phosphonooxypyruvate
  3-Phospho-D-glycerate:NAD+ 2-oxidoreductase, rxn01101; EC 1.1.1.95; dG'0 7.7 +/- 1.3 kcal/mol (openTECR)
83. 2-Phospho-D-glycerate <=> 3-Phosphoglycerate
  2-Phospho-D-glycerate 2,3-phosphomutase, rxn01106; EC 5.4.2.1, 5.4.2.11, 5.4.2.12; dG'0 -1.4 +/- 0.2 kcal/mol (openTECR)
84. ATP + L-Homoserine <=> ADP + H+ + O-Phospho-L-homoserine
  ATP:L-homoserine O-phosphotransferase, rxn01300; EC 2.7.1.39
85. H2O + O-Phospho-L-homoserine => Phosphate + L-Threonine
  O-phospho-L-homoserine phosphate-lyase (adding water;L-threonine-forming), rxn01069; EC 4.2.3.1, 4.2.99.2; dG'0 -6.9 +/- 0.7 kcal/mol (eQuilibrator)
86. L-Threonine <=> Glycine + Acetaldehyde
  L-threonine acetaldehyde-lyase (glycine-forming), rxn00541; EC 4.1.2.5; dG'0 2.5 +/- 0.0 kcal/mol (openTECR)
87. NAD + L-Homoserine <=> NADH + H+ + L-Aspartate4-semialdehyde
  L-Homoserine:NAD+ oxidoreductase, rxn01301; EC 1.1.1.3; dG'0 2.8 +/- 0.0 kcal/mol (openTECR)
88. NADP + Phosphate + L-Aspartate4-semialdehyde <=> NADPH + H+ + 4-Phospho-L-aspartate
  L-Aspartate-4-semialdehyde:NADP+ oxidoreductase (phosphorylating), rxn01643; EC 1.2.1.11; dG'0 -2.1 +/- 1.0 kcal/mol (openTECR)
89. ATP + L-Aspartate <=> ADP + 4-Phospho-L-aspartate
  ATP:L-aspartate 4-phosphotransferase, rxn00337; EC 2.7.2.4; dG'0 4.6 +/- 0.0 kcal/mol (openTECR)
90. NADP + L-Homoserine <=> NADPH + H+ + L-Aspartate4-semialdehyde
  L-homoserine:NADP+ oxidoreductase, rxn01302; EC 1.1.1.3; dG'0 3.6 +/- 1.1 kcal/mol (openTECR)
91. Pyruvate + L-Aspartate4-semialdehyde => H2O + H+ + (2S,4S)-4-Hydroxy-2,3,4,5-tetrahydrodipicolinate
  L-aspartate-4-semialdehyde hydro-lyase [adding pyruvate and cyclizing; (2S,4S)-4-hydroxy-2,3,4,5-tetrahydrodipicolinate-forming], rxn40037; EC 4.3.3.7
92. NADH + H+ + (2S,4S)-4-Hydroxy-2,3,4,5-tetrahydrodipicolinate => H2O + NAD + tetrahydrodipicolinate
  2,3,4,5-tetrahydrodipicolinate:NAD+ 4-oxidoreductase, rxn39451; EC 1.17.1.8; dG'0 -13.3 +/- 0.4 kcal/mol (eQuilibrator)
93. NAD + tetrahydrodipicolinate <=> NADH + H+ + Dihydrodipicolinate
  2,3,4,5-Tetrahydrodipicolinate:NAD+ oxidoreductase, rxn02928; EC 1.3.1.26
94. NADP + tetrahydrodipicolinate <=> NADPH + H+ + Dihydrodipicolinate
  2,3,4,5-Tetrahydrodipicolinate:NADP+ oxidoreductase, rxn02929; EC 1.3.1.26
95. Succinyl-CoA + L-Homoserine => CoA + O-Succinyl-L-homoserine
  Succinyl-CoA:L-homoserine O-succinyltransferase, rxn01304; EC 2.3.1.46
96. O2 + L-Phenylalanine + Tetrahydrobiopterin => H2O + L-Tyrosine + Dihydrobiopterin
  L-Phenylalanine,tetrahydrobiopterin:oxygen oxidoreductase (4-hydroxylating), rxn01315; EC 1.14.16.1
97. ATP + Shikimate <=> ADP + H+ + 3-phosphoshikimate
  ATP:shikimate 3-phosphotransferase, rxn01739; EC 2.7.1.71; dG'0 -7.7 +/- 0.7 kcal/mol (eQuilibrator)
98. H2O + N-Succinyl-L-2,6-diaminopimelate <=> Succinate + LL-2,6-Diaminopimelate
  N-Succinyl-LL-2,6-diaminoheptanedioate amidohydrolase, rxn01973; EC 3.5.1.18
99. 2-Oxoglutarate + LL-2,6-Diaminopimelate => H2O + L-Glutamate + H+ + tetrahydrodipicolinate
  LL-2,6-diaminoheptanedioate:2-oxoglutarate aminotransferase, rxn07441; EC 2.6.1.83
100. H2O + Succinyl-CoA + tetrahydrodipicolinate <=> CoA + N-Succinyl-L-2-amino-6-oxopimelate
  Succinyl-CoA:2,3,4,5-tetrahydropyridine-2,6-dicarboxylate N-succinyltransferase, rxn03031; EC 2.3.1.117
101. 2-Oxoglutarate + N-Succinyl-L-2,6-diaminopimelate <=> L-Glutamate + N-Succinyl-L-2-amino-6-oxopimelate
  N-Succinyl-L-2,6-diaminoheptanedioate:2-oxoglutarate amino-transferase, rxn03087; EC 2.6.1.17; dG'0 0.1 +/- 0.0 kcal/mol (openTECR)
102. 2-Oxoglutarate + Pretyrosine <=> L-Glutamate + Prephenate
  L-arogenate:2-oxoglutarate aminotransferase, rxn05036; EC 2.6.1.79; dG'0 -2.0 +/- 0.5 kcal/mol (eQuilibrator)
103. H+ + Prephenate => H2O + CO2 + Phenylpyruvate
  prephenate hydro-lyase (decarboxylating; phenylpyruvate-forming), rxn01000; EC 4.2.1.51, 4.2.1.91
104. H2O + H+ + L-histidinol-phosphate => Phosphate + L-Histidinol
  L-Histidinol-phosphate phosphohydrolase, rxn02160; EC 3.1.3.15
105. H2O + 2 NAD + L-Histidinol <=> 2 NADH + 6 H+ + L-Histidine
  L-Histidinol:NAD+ oxidoreductase, rxn00859; EC 1.1.1.23
106. L-Glutamate5-semialdehyde <=> H2O + H+ + 1-Pyrroline-5-carboxylate
  R03314, rxn02374
107. NADH + 2 H+ + 1-Pyrroline-5-carboxylate => NAD + L-Proline
  L-Proline:NAD+ 5-oxidoreductase, rxn00929; EC 1.5.1.2; dG'0 -5.7 +/- 2.1 kcal/mol (dGPredictor)
108. Homocitrate <=> H2O + cis-Homoaconitate
  2-Hydroxybutane-1,2,4-tricarboxylate hydro-lyase, rxn02466; EC 4.2.1.114; dG'0 1.6 +/- 0.5 kcal/mol (eQuilibrator)
109. Homoisocitrate <=> H2O + cis-Homoaconitate
  Homoisocitrate hydro-lyase, rxn03034; EC 4.2.1.114, 4.2.1.36; dG'0 -0.4 +/- 0.8 kcal/mol (eQuilibrator)
110. NADP + 2,3-Dihydroxy-isovalerate <=> NADPH + H+ + 2-Oxo-3-hydroxyisovalerate
  (R)-2,3-Dihydroxy-3-methylbutanoate:NADP+ oxidoreductase (isomerizing), rxn03068; EC 1.1.1.86; dG'0 6.4 +/- 0.3 kcal/mol (eQuilibrator)
111. NADPH + H+ + 2-Oxo-3-hydroxyisovalerate <=> NADP + (R)-2,3-Dihydroxy-3-methylbutanoate
  ketol-acid reductoisomerase, (R)-2,3-Dihydroxy-3-methylbutanoate forming, rxn35530; dG'0 -6.4 +/- 0.3 kcal/mol (eQuilibrator)
112. (R)-2,3-Dihydroxy-3-methylbutanoate => H2O + 3-Methyl-2-oxobutanoate
  (R)-2,3-Dihydroxy-3-methylbutanoate hydro-lyase, rxn15467; EC 4.2.1.9; dG'0 -6.8 +/- 0.4 kcal/mol (eQuilibrator)
113. NADP + 2,3-Dihydroxy-3-methylvalerate <=> NADPH + H+ + (R)-3-Hydroxy-3-methyl-2-oxopentanoate
  (R)-2,3-Dihydroxy-3-methylpentanoate:NADP+ oxidoreductase (isomerizing), rxn03435; EC 1.1.1.86; dG'0 6.4 +/- 0.3 kcal/mol (eQuilibrator)
114. 2-Aceto-2-hydroxybutanoate <=> (R)-3-Hydroxy-3-methyl-2-oxopentanoate
  (S)-2-Aceto-2-hydroxybutanoate:NADP+ oxidoreductase (isomerizing), rxn03436; EC 1.1.1.86, 5.4.99.3; dG'0 0.0 +/- 0.0 kcal/mol (eQuilibrator)
115. 2,3-Dihydroxy-3-methylvalerate => H2O + 3MOP
  (R)-2,3-Dihydroxy-3-methylpentanoate hydro-lyase, rxn03437; EC 4.2.1.9; dG'0 -6.8 +/- 0.4 kcal/mol (eQuilibrator)
116. S-Adenosyl-L-methionine => S-Adenosyl-homocysteine + H+
  S-adenosyl-L-methionine:premithramycin-A3' C-methyltransferase, rxn04551; EC 2.1.1.-
117. H+ + H2S + phosphoserine <=> Phosphate + L-Cysteine
  O-phospho-L-serine:hydrogen-sulfide 2-amino-2-carboxyethyltransferase, rxn05035; EC 2.5.1.65
118. H2O + L-Cystathionine <=> NH3 + L-Cysteine + 2-Oxobutyrate
  CYSTAGLY-RXN, rxn30633
119. Pyruvate + H+ + 2-Oxobutyrate => CO2 + 2-Aceto-2-hydroxybutanoate
  pyruvate:2-oxobutanoate acetaldehydetransferase (decarboxylating), rxn08043; EC 2.2.1.6; dG'0 -10.6 +/- 1.2 kcal/mol (Group contribution)
120. 2-Isopropylmalate <=> 3-Isopropylmalate
  3-isopropylmalate dehydratase, rxn12193; EC 4.2.1.33; dG'0 1.8 +/- 0.2 kcal/mol (eQuilibrator)
121. NAD + 3-Isopropylmalate <=> NADH + CO2 + 4MOP
  RXN-13158.c, rxn11245; EC 1.1.1.85
122. Citrate <=> D-threo-Isocitric acid
  citrate hydroxymutase, rxn15171; EC 4.2.1.3; dG'0 1.8 +/- 0.4 kcal/mol (openTECR)
123. NADP + D-threo-Isocitric acid <=> NADPH + CO2 + 2-Oxoglutarate
  Isocitrate:NADP+ oxidoreductase (decarboxylating), rxn15022; EC 1.1.1.42
124. NAD + Isocitrate <=> NADH + CO2 + 2-Oxoglutarate
  Isocitrate:NAD+ oxidoreductase (decarboxylating), rxn00505; EC 1.1.1.286, 1.1.1.41
125. NADP + D-erythro-Isocitric acid <=> NADPH + CO2 + 2-Oxoglutarate
  Isocitrate:NADP+ oxidoreductase (decarboxylating), rxn15023; EC 1.1.1.42
126. NAD + D-threo-Isocitric acid <=> NADH + CO2 + 2-Oxoglutarate
  Isocitrate:NAD+ oxidoreductase (decarboxylating), rxn15056; EC 1.1.1.286, 1.1.1.41
127. NAD + D-erythro-Isocitric acid <=> NADH + CO2 + 2-Oxoglutarate
  Isocitrate:NAD+ oxidoreductase (decarboxylating), rxn15057; EC 1.1.1.286
128. Citrate <=> D-erythro-Isocitric acid
  citrate hydroxymutase, rxn15172; EC 4.2.1.3; dG'0 1.8 +/- 0.4 kcal/mol (openTECR)
129. Homocitrate <=> Homoisocitrate
  (R)-2-hydroxybutane-1,2,4-tricarboxylate hydro-lyase [(1R,2S)-1-hydroxybutane-1,2,4-tricarboxylate-forming], rxn16566; EC 4.2.1.114; dG'0 2.0 +/- 0.6 kcal/mol (eQuilibrator)
130. ATP + NH3 + L-Aspartate <=> PPi + AMP + H+ + L-Asparagine
  L-aspartate:ammonia ligase (AMP-forming), rxn00340; EC 6.3.1.1, 6.3.5.4
131. L-Threonine => NH3 + 2-Oxobutyrate
  L-threonine ammonia-lyase (2-oxobutanoate-forming), rxn00737; EC 4.3.1.19; dG'0 -5.7 +/- 1.0 kcal/mol (Group contribution)
132. ATP + ribose-5-phosphate <=> AMP + H+ + PRPP
  ATP:D-ribose-5-phosphate diphosphotransferase, rxn00770; EC 2.7.6.1; dG'0 -2.3 +/- 0.4 kcal/mol (openTECR)
133. ATP + H+ + PRPP => PPi + Phosphoribosyl-ATP
  1-(5-phospho-D-ribosyl)-ATP:diphosphate phospho-alpha-D-ribosyl-transferase, rxn00789; EC 2.4.2.17
134. H2O + Phosphoribosyl-ATP => PPi + 2 H+ + Phosphoribosyl-AMP
  Phosphoribosyl-ATP pyrophosphohydrolase, rxn02834; EC 3.6.1.31; dG'0 -10.1 +/- 1.9 kcal/mol (dGPredictor)
135. H2O + Phosphoribosyl-AMP <=> phosphoribosylformiminoaicar-phosphate
  1-(5-phospho-D-ribosyl)-AMP 1,6-hydrolase, rxn02835; EC 3.5.4.19
136. phosphoribosylformiminoaicar-phosphate <=> phosphoribulosylformimino-AICAR-phosphate
  N-(5'-Phospho-D-ribosylformimino)-5-amino-1- (5''-phospho-D-ribosyl)-4-imidazolecarboxamide ketol-isomerase, rxn03175; EC 5.3.1.16; dG'0 -1.6 +/- 0.3 kcal/mol (eQuilibrator)
137. L-Glutamine + phosphoribulosylformimino-AICAR-phosphate => L-Glutamate + D-erythro-imidazol-glycerol-phosphate + AICAR
  R04558, rxn03135; EC 2.4.2.-, 4.1.3.-, 4.3.2.10
138. D-erythro-imidazol-glycerol-phosphate => H2O + imidazole acetol-phosphate
  D-erythro-1-(Imidazol-4-yl)glycerol 3-phosphate hydro-lyase, rxn02473; EC 4.2.1.19
139. ribose-5-phosphate <=> D-Ribulose5-phosphate
  D-ribose-5-phosphate aldose-ketose-isomerase, rxn00777; EC 5.3.1.6; dG'0 0.7 +/- 0.3 kcal/mol (openTECR)
140. D-Ribulose5-phosphate <=> D-Xylulose5-phosphate
  D-Ribulose-5-phosphate 3-epimerase, rxn01116; EC 5.1.3.1; dG'0 -0.2 +/- 0.3 kcal/mol (openTECR)
141. Glyceraldehyde3-phosphate + Sedoheptulose7-phosphate <=> ribose-5-phosphate + D-Xylulose5-phosphate
  Sedoheptulose-7-phosphate:D-glyceraldehyde-3-phosphate glycolaldehyde transferase, rxn01200; EC 2.2.1.1; dG'0 0.3 +/- 0.3 kcal/mol (openTECR)
142. Glyceraldehyde3-phosphate + Sedoheptulose7-phosphate <=> D-Xylulose5-phosphate + alpha-D-Ribose 5-phosphate
  Sedoheptulose-7-phosphate:D-glyceraldehyde-3-phosphate glycolaldehyde transferase, rxn15228; EC 2.2.1.1; dG'0 0.3 +/- 0.3 kcal/mol (openTECR)
143. ATP + alpha-D-Ribose 5-phosphate <=> AMP + H+ + PRPP
  ATP:D-ribose-5-phosphate diphosphotransferase, rxn15108; EC 2.7.6.1; dG'0 -2.3 +/- 0.4 kcal/mol (openTECR)
144. NADPH + 2 H+ + 1-Pyrroline-5-carboxylate => NADP + L-Proline
  L-Proline:NADP+ 5-oxidoreductase, rxn00931; EC 1.5.1.2; dG'0 -6.0 +/- 0.0 kcal/mol (openTECR)
145. Chorismate => Prephenate
  Chorismate pyruvatemutase, rxn01256; EC 5.4.99.5
146. NAD + Prephenate => NADH + CO2 + p-hydroxyphenylpyruvate
  Prephenate:NAD+ oxidoreductase(decarboxylating), rxn01268; EC 1.3.1.12
147. Glyceraldehyde3-phosphate + Sedoheptulose7-phosphate <=> D-fructose-6-phosphate + D-Erythrose4-phosphate
  sedoheptulose-7-phosphate:D-glyceraldehyde-3-phosphate glyceronetransferase, rxn01333; EC 2.2.1.2; dG'0 0.0 +/- 0.3 kcal/mol (openTECR)
148. Glyceraldehyde3-phosphate + beta-D-Fructose 6-phosphate <=> D-Xylulose5-phosphate + D-Erythrose4-phosphate
  beta-D-Fructose 6-phosphate:D-glyceraldehyde-3-phosphate glycolaldehyde transferase, rxn15271; EC 2.2.1.1; dG'0 1.8 +/- 0.4 kcal/mol (openTECR)
149. Glyceraldehyde3-phosphate + Sedoheptulose7-phosphate <=> D-Erythrose4-phosphate + beta-D-Fructose 6-phosphate
  TRANSALDOL-RXN.d, rxn29919; EC 2.2.1.2; dG'0 0.0 +/- 0.3 kcal/mol (openTECR)
150. ATP + beta-D-Fructose 6-phosphate <=> ADP + H+ + beta-D-Fructose 1,6-bisphosphate
  ATP:D-fructose-6-phosphate 1-phosphotransferase, rxn15493; EC 2.7.1.11; dG'0 -4.7 +/- 0.7 kcal/mol (openTECR)
151. H2O + NADP + meso-2,6-Diaminopimelate <=> NADPH + NH3 + H+ + L-2-Amino-6-oxopimelate
  meso-2,6-diaminoheptanedioate:NADP+ oxidoreductase (deaminating), rxn01991; EC 1.4.1.16; dG'0 8.6 +/- 0.6 kcal/mol (eQuilibrator)
152. L-2-Amino-6-oxopimelate => H2O + H+ + tetrahydrodipicolinate
  R04336, rxn03012; EC 3.5.99.-
153. H2O + NADP + Allysine => NADPH + 2 H+ + L-2-Aminoadipate
  L-2-Aminoadipate-6-semialdehyde:NADP+ 6-oxidoreductase, rxn02227; EC 1.2.1.31
154. ATP + L-2-Aminoadipate + alpha-Aminoadipate carrier protein LysW <=> ADP + Phosphate + H+ + LysW-gamma-L-alpha-aminoadipate
  LysW:L-2-aminoadipate ligase (ADP-forming), rxn16617; EC 6.3.2.-, 6.3.2.43
155. ATP + LysW-gamma-L-alpha-aminoadipate <=> ADP + LysW-gamma-L-alpha-aminoadipyl 6-phosphate
  ATP:LysW-gamma-L-alpha-aminoadipate 6-phosphotransferase, rxn16618; EC 2.7.2.-, 2.7.2.a
156. NADPH + H+ + LysW-gamma-L-alpha-aminoadipyl 6-phosphate <=> NADP + Phosphate + LysW-gamma-L-alpha-aminoadipate 6-semialdehyde
  LysW-gamma-L-alpha-aminoadipate 6-semialdehyde:NADP+ 6-oxidoreductase (phosphorylating), rxn16619; EC 1.2.1.-, 1.2.1.ag
157. H2S2O3 + O-Acetyl-L-serine <=> Acetate + H+ + S-sulfocysteine
  O3-Acetyl-L-serine acetate-lyase (adding hydrogen sulfide), rxn02246; EC 2.5.1.47, 2.5.1.48
158. D-Citramalate <=> H2O + Citraconate
  (R)-2-Methylmalate hydro-lyase, rxn02749; EC 4.2.1.35; dG'0 2.8 +/- 0.0 kcal/mol (openTECR)
159. Formaldehyde + D-Ribulose5-phosphate <=> D-arabino-6-Phospho-hex-3-ulose
  D-arabino-hex-3-ulose-6-phosphate formaldehyde-lyase (D-ribulose-5-phosphate-forming), rxn03643; EC 4.1.2.43; dG'0 -6.1 +/- 0.0 kcal/mol (openTECR)
160. D-arabino-6-Phospho-hex-3-ulose <=> beta-D-Fructose 6-phosphate
  D-arabino-hex-3-ulose-6-phosphate isomerase, rxn16622; EC 5.3.1.27; dG'0 -3.2 +/- 0.0 kcal/mol (openTECR)
161. H2O + Pyruvate + Acetyl-CoA => CoA + H+ + D-Citramalate
  R07399, rxn05109; EC 2.3.1.182; dG'0 -8.1 +/- 0.3 kcal/mol (eQuilibrator)
162. H2O + Glyceraldehyde3-phosphate + Oxidizedferredoxin <=> 3 H+ + 3-Phosphoglycerate + Reducedferredoxin
  D-glyceraldehyde-3-phosphate:ferredoxin oxidoreductase, rxn07191; EC 1.2.7.5, 1.2.7.6
163. 2 Pyruvate + H+ => CO2 + (S)-2-Acetolactate
  pyruvate:pyruvate acetaldehydetransferase (decarboxylating), rxn15021; EC 2.2.1.6, 4.1.3.18
164. (S)-2-Acetolactate <=> 2-Oxo-3-hydroxyisovalerate
  (S)-2-Acetolactate methylmutase, rxn15511; EC 1.1.1.86, 5.4.99.3; dG'0 0.0 +/- 0.0 kcal/mol (eQuilibrator)
165. alpha-D-Ribose 5-phosphate <=> D-Ribulose5-phosphate
  D-ribose-5-phosphate aldose-ketose-isomerase, rxn15114; EC 5.3.1.6; dG'0 0.7 +/- 0.3 kcal/mol (openTECR)
166. L-Serine + Homocysteine <=> H2O + L-Cystathionine
  L-serine hydro-lyase (adding homocysteine; L-cystathionine-forming), rxn15167; EC 4.2.1.22; dG'0 -6.2 +/- 0.7 kcal/mol (eQuilibrator)
167. H2O + LysW-gamma-L-lysine <=> L-Lysine + alpha-Aminoadipate carrier protein LysW
  LysW-gamma-L-lysine carboxypeptidase, rxn16621; EC 3.5.1.ai
168. H2S2O3 + O-Acetyl-L-serine => Acetate + H+ + L-Selenocysteine
  SULFOCYS-RXN.d, rxn34662; EC 2.5.1.144, 2.5.1.47
169. L-Selenocysteine + Glutaredoxin <=> Sulfite + L-Cysteine + Glutaredoxin disulfide
  unnamed reaction, rxn40216
170. NADPH + H+ + (2S,4S)-4-Hydroxy-2,3,4,5-tetrahydrodipicolinate => H2O + NADP + tetrahydrodipicolinate
  2,3,4,5-tetrahydrodipicolinate:NADP+ 4-oxidoreductase, rxn39452; dG'0 -13.2 +/- 0.4 kcal/mol (eQuilibrator)
171. H2O + Glyceraldehyde3-phosphate + 2 Oxidizedferredoxin <=> 3 H+ + 3-Phosphoglycerate + 2 Reducedferredoxin
  D-glyceraldehyde-3-phosphate:ferredoxin oxidoreductase, rxn39795
172. Homocysteine + O-Acetyl-L-serine => Acetate + H+ + L-Cystathionine
  O3-acetyl-L-serine:L-homocysteine S-(2-amino-2-carboxyethyl)transferase, rxn40142; EC 2.5.1.134

Name of this KEGG pathway: Biosynthesis of amino acids